A KEGG ortholog group

[Functional classification]
* KEGG Orthology (KO) > Brite Hierarchies > Protein families: signaling and cellular processes > Cytoskeleton proteins
* Cytoskeleton proteins > Eukaryotic cytoskeleton proteins > Microtubules > Tubulin-binding proteins > Tubulin modification proteins > Other tubulin modification proteins

Name of this ortholog: tubulin--tyrosine ligase-like protein 12
KEGG ortholog K16609
Symbol: TTLL12

[Genes in model organisms]
* Homo sapiens (human): TTLL12
* Mus musculus (house mouse): Ttll12
* Drosophila melanogaster (fruit fly): TTLL12
* Caenorhabditis elegans (nematode): ttll-12
* Arabidopsis thaliana (thale cress): AT1G77550
* Rattus norvegicus (rat): Ttll12
* Danio rerio (zebrafish): ttll12
* Oryza sativa japonica (Japanese rice): 4331821

[References]
* Janke C et al. Tubulin polyglutamylase enzymes are members of the TTL domain protein family. Science 308:1758-62 (2005) doi:10.1126/science.1113010
